Automatic matches of the figure's words to Homo sapiens gene names (unchecked): MVK, PMVK, SERPINA1

Caption: Distribution of chrysanthemum ESTs in the terpenoid biosynthetic pathway. Each enzyme name is followed, in parentheses, by the number of contigs homologous to the gene families that encode this enzyme. MEP, 2-C-Methyl-D-erythritol 4-phosphate; MEV, Mevalonate; G3P, Glyceraldehyde 3-phosphate; DXP, 1-Deoxy-D-xylulose 5-phosphate; CDP-ME, 4-(Cytidine 5′-diphospho)-2-C-methyl-D-erythritol; MECDP, 2-C-Methyl-D-erythritol-2,4-cyclodiphosphate; HMBPP, (E)-4-Hydroxy-3-methylbut-2-en-1-yl diphosphate; IPP, Isopentenyl diphosphate; DMAPP, Dimethylallyl diphosphate; GPP, Geranyl diphosphate; FPP, Farnesyl diphosphate; HMG-CoA, (S)-3-Hydroxy-3-methylglutaryl-CoA; DXS, 1-Deoxy-D-xylulose-5-phosphate synthase; DXR, 1-Deoxy-D-xylulose-5-phosphate reductoisomerase; ISPD, 2-C-Methyl-D-erythritol 4-phosphate cytidylyltransferase; ISPE, 4-(Cytidine 5′-diphospho)-2-C-methyl-D-erythritol kinase; ISPF, 2-C-Methyl-D-erythritol 2,4-cyclodiphosphate synthase; ISPG, 4-Hydroxy-3-methylbut-2-en-1-yl diphosphate synthase; ISPH, 4-hydroxy-3-methylbut-2-enyl diphosphate reductase; IPPI, Isopentenyl diphosphate isomerase; AAT, Acetyl-CoA acetyltransferase; HMGS, HMG-CoA synthase; HMGR, HMG-CoA reductase; MVK, Mevalonate kinase; PMK, Phosphomevalonate kinase; DPM-DC, Diphosphomevalonate decarboxylase; GPPS, GPP synthase or FPP synthase; and TPS, Terpene synthase
Paper: Generation of expressed sequence tags for discovery of genes responsible for floral traits of Chrysanthemum morifolium by next-generation sequencing technology. Katsutomo Sasaki, et al. BMC Genomics. 2017;18:683. PMC5584320, F8
Pathway figure: Distribution of chrysanthemum ESTs in the terpenoid biosynthetic pathway
